# Archaeal dolichyl beta-D-glucuronosyl-(1->4)-alpha-D-glucosyl phosphate
KEGG compound C21902
Also called: Dolichyl beta-D-glucuronosyl-(1->4)-alpha-D-glucosyl phosphate

Properties:
  Formula: C32H55O15P(C5H8)n

Reactions:
  UDP-glucuronate + Archaeal dolichyl alpha-D-glucosyl phosphate <=> UDP + Archaeal dolichyl beta-D-glucuronosyl-(1->4)-alpha-D-glucosyl phosphate (R12100, EC 2.4.1.356)

Classification:
  Lipids > PR  Prenol lipids > PR03 Polyprenols > PR0308 Dolichol monophosphates

Cross-references:
  PubChem: 375580994
